A compound

Properties
Formula: CH3NO2
Exact mass: 61.0164
Mol weight: 61.04

The compound described above: Nitromethane
KEGG compound C19275

Cross-references
CAS: 75-52-5
PubChem: 124489947
